Base excision repair (eco03410)

Organism: Escherichia coli K-12 MG1655
Source: ECMDB

Proteins
A/G-specific adenine glycosylase (mutY, b2961, P17802); DNA-3-methyladenine glycosylase 1 (tag, b3549, P05100); DNA-3-methyladenine glycosylase 2 (alkA, b2068, P04395); Endonuclease 4 (nfo, b2159, P0A6C1); Endonuclease 8 (nei, b0714, P50465); Endonuclease III (nth, b1633, P0AB83); Exodeoxyribonuclease III (xthA, b1749, P09030); Formamidopyrimidine-DNA glycosylase (mutM, b3635, P05523); G/U mismatch-specific DNA glycosylase (mug, b3068, P0A9H1); Single-stranded-DNA-specific exonuclease RecJ (recJ, b2892, P21893); Uracil-DNA glycosylase (ung, b2580, P12295)